Reaction: 3-Chloro-L-tyrosine <-> 3-Amino-3-(3-chloro-4-hydroxyphenyl)propanoic acid (SABIO-RK)

Streptomyces globisporus: tyrosine 2,3-aminomutase (EC 5.4.3.6), Q8GMG0. Source: Kinetic analysis of the 4-methylideneimidazole-5-one-containing tyrosine aminomutase in enediyne antitumor antibiotic C-1027 biosynthesis (PMID 14580219).
  3-Chloro-L-tyrosine => 3-Amino-3-(3-chloro-4-hydroxyphenyl)propanoic acid; rate law Michaelis-Menten; recombinant; 25 °C; concentration(unknown compound) 0.3 to 0.7 mg/ml, kcat 0.0048 ± 0.0003 s^-1, Km(3-Chloro-L-tyrosine) 0.00607 ± 0.00055 M, kcat/Km(3-Chloro-L-tyrosine) 0.79 ± 0.09 M^-1 s^-1